Caption: Proposed glycerol metabolic pathway in E. faecalis strain W11. Solid arrows indicate the aerobic glycerol metabolic pathway, and dashed arrows indicate the fumarate-independent anaerobic glycerol metabolic pathway. DHA, dihydroxyacetone; DHAP, dihydroxyacetone phosphate; GldA, glycerol dehydrogenase; DhaKL, dihydroxyacetone kinase; EIIADha, phosphoenolpyruvate-dependent phosphotransferase for DhaKL; Pdh, pyruvate dehydrogenase; Pfl, pyruvate formate-lyase; d/l-Ldh,d-lactate dehydrogenase and l-lactate dehydrogenase; AlsS, acetolactate synthase; AlsD, acetolactate decarboxylase; AdhE, alcohol/acetaldehyde dehydrogenase; Pta, phosphate acetyltransferase; Ack, acetate kinase.
Paper: Pyruvate Formate-Lyase Is Essential for Fumarate-Independent Anaerobic Glycerol Utilization in the Enterococcus faecalis Strain W11. Yuki Doi, et al. J Bacteriol. 2014 Jul;196(13):2472-2480. PMC4054171, F7
Pathway figure: Proposed glycerol metabolic pathway in E
